Mutator mutT protein (mutT, PA4400); also called 7,8-dihydro-8-oxoguanine-triphosphatase, 8-oxo-dGTPase, dGTP pyrophosphohydrolase

Organism: Pseudomonas aeruginosa PAO1
Location: Cytoplasmic
General function: Replication, recombination and repair
Specific function: Involved in the GO system responsible for removing an oxidatively damaged form of guanine (7,8-dihydro-8-oxoguanine) from DNA and the nucleotide pool. 8-oxo-dGTP is inserted opposite dA and dC residues of template DNA with almost equal efficiency thus leading to A.T to G.C transversions. MutT specifically degrades 8-oxo-dGTP to the monophosphate

Metabolites
2'-Deoxyguanosine 5'-monophosphate; 8-oxo-dGMP; 8-oxo-dGTP; dGTP; Dihydroneopterin monophosphate; Dihydroneopterin triphosphate; Guanosine monophosphate; Guanosine triphosphate; Hydrogen ion; Pyrophosphate; Water

Gene Ontology
Function: 8-oxo-7,8-dihydroguanosine triphosphate pyrophosphatase activity; catalytic activity; hydrolase activity; hydrolase activity, acting on acid anhydrides; hydrolase activity, acting on acid anhydrides, in phosphorus-containing anhydrides; nucleoside-triphosphate diphosphatase activity; pyrophosphatase activity
Process: cellular macromolecule metabolic process; DNA metabolic process; DNA repair; macromolecule metabolic process; metabolic process